EC 3.6.1.5: apyrase (BRENDA) (part 4 of 9)
Reaction: a nucleoside 5'-diphosphate + H2O = a nucleoside 5'-phosphate + phosphate
Function in Arabidopsis thaliana: physiological function (modulation of root skewing in Arabidopsis thaliana by apyrases and extracellular ATP. Skewing is induced by touch stimuli which the roots experience as they grow along the surface. Touch stimuli also induce the release of extracellular ATP (eATP) into the plant's extracellular matrix, and two apyrases (NTPDases) in Arabidopsis thaliana, APY1 and APY2, can help regulate the concentration of eATP. Exogenous application of ATP or ATPgammaS also increases skewing in wild-type roots, which can be blocked by co-incubation with a purinergic receptor antagonist. APY1 and, to a lesser extent, APY2 help control root skewing in Arabidopsis thaliana, and application of extracellular nucleotides also affects this directional growth response of roots. Treatment with ATP and ATPgammaS increases root skewing. Blocking auxin transport with 1-N-naphthylphthalamic acid (NPA) also increases root skewing) [Yang 2015]
Expression in Arabidopsis thaliana: up-regulated (APY expression in guard cell protoplasts rises quickly when these cells are moved from darkness into light) [Clark 2011]
Localisation in Arabidopsis thaliana: Golgi apparatus [Schiller 2012]; not detected at the plasma membrane or in the extracellular space [Schiller 2012]; membrane [Massalski 2015]; endoplasmic reticulum [Chiu 2015]; endosome (AtAPY3 probably localizes to the endosome) [Chiu 2015]; Golgi lumen (cis-Golgi localization. Isozymes AtAPY1, 2, 4, 5 and 7 are probably cis-Golgi resident proteins) [Chiu 2015]; Golgi lumen (isozyme AtAPY1 is able to function as internal Golgi lumenal NDPase. Isozymes AtAPY1, 2, 4, 5 and 7 are probably cis-Golgi resident proteins) [Chiu 2015]; Golgi lumen (isozyme AtAPY2 is able to function as internal Golgi lumenal NDPase. Isozymes AtAPY1, 2, 4, 5 and 7 are probably cis-Golgi resident proteins) [Chiu 2015]; Golgi lumen (isozymes AtAPY1, 2, 4, 5 and 7 are probably cis-Golgi resident proteins) [Chiu 2015]; membrane (AtAPY3 contains a single putative N-terminal transmembrane domain typical of type II membrane proteins) [Chiu 2015]; membrane (AtAPY6 (clade II) appears to be type a IV-A membrane protein, AtAPY6 appears to possess both an N- and a C-terminal transmembrane domain) [Chiu 2015]; membrane (isozyme AtAPY5 contains a single putative N-terminal transmembrane domain typical of type II membrane proteins) [Chiu 2015]; membrane (plant members of the GDA-like clade, such as isozymes AtAPY1 and AtAPY2, are typical type II membrane proteins) [Chiu 2015]; membrane (the isozyme contains a single putative N-terminal transmembrane domain typical of type II membrane proteins) [Chiu 2015]; microsome [Chiu 2015]; neither the AtAPY3 nor the AtAPY6 constructs significantly overlap with the cis-Golgi marker [Chiu 2015]; the AtAPY3 C-terminal YFP construct results in an internal punctate signal with minimal cis-Golgi marker overlap. Neither the AtAPY3 nor the AtAPY6 constructs significantly overlap with the cis-Golgi marker [Chiu 2015]
Source tissue in Arabidopsis thaliana: leaf [Clark 2011]; seedling [Schiller 2012, Liu 2012, Veerappa 2019, Yang 2015]; anther [Yang 2013]; pollen (mature pollen grain) [Yang 2013]; hypocotyl [Liu 2012]; root [Liu 2012, Veerappa 2019, Yang 2015]; guard cell [Clark 2013, Chiu 2015]; leaf (vegetative rosette) [Chiu 2015]; pollen [Chiu 2015]; pollen (AtAPY6 exhibits a defined expression pattern during Arabidopsis thaliana development, namely mature pollen, high expression in mature pollen) [Chiu 2015]; root (predominantly) [Chiu 2015]
Variants in Arabidopsis thaliana: AtAPY4 is able to complement the growth defect phenotype of the DELTAynd1DELTAgda1 dKO Saccharomyces cerevisiae mutant. The ability to recover mannose in cell wall extracts of the DELTAynd1DELTAgda1 dKO mutant probably reflects the activity of the apyrase with respect to the substrate GDP (derived from lumenal GDP-mannose) [Chiu 2015]; AtAPY6 is able to complement the growth defect phenotype of the DELTAynd1DELTAgda1 dKO Saccharomyces cerevisiae mutant. Construction of atapy6 mutants. dKO mutants lacking both isozymes AtAPY6 and AtAPY7 produce relatively normal plants but with low male fertility from collapsed pollen which further results in reduced seed set. Synergistic effects observed in atapy6atapy7 double mutant [Chiu 2015]; heterologous expression of the clade II Arabidopsis apyrase members (AtAPY3-6) in the DELTAynd1DELTAgda1 dKO Saccharomyces cerevisiae mutant reveals that AtAPY3 exhibits relatively weak complementation compared with other members of this clade. The AtAPY3 construct is the least able to recover cell wall mannose, reflecting the reduced growth phenotype [Chiu 2015]; heterologous expression of the clade II Arabidopsis apyrase members (AtAPY3-6) in the DELTAynd1DELTAgda1 dKO Saccharomyces cerevisiae mutant. AtAPY5 is able to complement the growth defect phenotype of the mutant. The proportion of mannose in cell wall extracts significantly increases in all the complemented strains with the AtAPY5 construct resulting in near wild-type levels [Chiu 2015]; when clade I Arabidopsis apyrases are expressed in the DELTAynd1DELTAgda1 dKO Saccharomyces cerevisiae mutant, both AtAPY1 and AtAPY2 are able to complement the growth phenotype compared to the yeast mutant harbouring the empty vector [Chiu 2015]; generation of apy1 single knockout (APY1 KO) seedlings by RNAi. Treatment of R2-4A seedlings with estradiol induces 70% suppression of APY1 expression in the null background of APY2 and results in shortened roots with swollen root tips [Yang 2015]
Subunits in Arabidopsis thaliana: x * 50000, about, isozymes APY1 and APY2, SDS-PAGE [Clark 2011]; x * 80000, protein with green fluorescent protein tag, SDS-PAGE [Schiller 2012]; x * 52000, recombinant protein with His-tag, SDS-PAGE [Massalski 2015]
Molecular weight in Arabidopsis thaliana: 50000 Da (x * 50000, about, isozymes APY1 and APY2, SDS-PAGE) [Clark 2011]; 80000 Da (x * 80000, protein with green fluorescent protein tag, SDS-PAGE) [Schiller 2012]; 52000 Da (x * 52000, recombinant protein with His-tag, SDS-PAGE) [Massalski 2015]
pH optimum in Arabidopsis thaliana: 6.5 (assay at) [Chiu 2015]
pH range in Arabidopsis thaliana: 5.5-9.5 (broad) [Massalski 2015]
Temperature optimum in Arabidopsis thaliana: 22 °C (assay at room temperature) [Chiu 2015]
Cloning in Arabidopsis thaliana: isozymes APY1 and APY2, expression analysis, APY1 and APY2 promoter activity is high under conditions that induced stomata opening [Clark 2011]; expressed in Arabidopsis thaliana, fused to a SNAP-(O6-alkylguanine-DNA alkyltransferase)-tag, green fluorescent protein or yellow fluorescent protein [Schiller 2012]; expression of the full-length protein and a soluble form without the transmembrane domain near the N-terminus in HEK-293 cells [Massalski 2015]; gene AtAPY1, sequence comparisons and phylogenetic analysis [Chiu 2015]; gene AtAPY2, sequence comparisons and phylogenetic analysis [Chiu 2015]; gene AtAPY3, sequence comparisons and phylogenetic analysis, apyrase members AtAPY3, AtAPY4 and AtAPY5 are recurrent tandem gene duplications on chromosome 1, recombinant expression of C-terminally YFP-tagged isozyme AtAPY3 in Arabidopsis thaliana resulting in an internal punctate signal with minimal cis-Golgi marker overlap [Chiu 2015]; gene AtAPY4, sequence comparisons and phylogenetic analysis, apyrase members AtAPY3, AtAPY4 and AtAPY5 are recurrent tandem gene duplications on chromosome 1, recombinant expression of YFP-tagged isozyme AtAPY4 in Arabidopsis thaliana in the cis-Golgi of rosette leaves [Chiu 2015]; gene AtAPY5, apyrase members AtAPY3, AtAPY4 and AtAPY5 are recurrent tandem gene duplications on chromosome 1, sequence comparisons and phylogenetic analysis [Chiu 2015]; gene AtAPY6, sequence comparisons and phylogenetic analysis. recombinant expression of C-terminally YFP-tagged isozyme AtAPY6 in Arabidopsis thaliana in colocalization with the endoplasmic reticulum marker [Chiu 2015]; gene APY1, real-time PCR enzyme expression analysis [Yang 2015]; gene APY2, real-time PCR enzyme expression analysis by RNAi [Yang 2015]
Names used in Arabidopsis thaliana: ectoapyrase [Clark 2011]; adenosine pyrophosphatase [Schiller 2012]; APY1 [Schiller 2012, Massalski 2015, Yang 2015]; adenylpyrophophatase [Yang 2013]; APY6 (isoform) [Yang 2013]; APY7 (isoform) [Yang 2013]; ATP-diphosphohydrolase [Yang 2013]; NTPDase [Yang 2013, Chiu 2015, Yang 2015]; nucleoside triphosphate disphophohydrolase [Yang 2013]; APY1 (isoform) [Liu 2012, Clark 2013]; APY2 (isoform) [Liu 2012, Clark 2013]; At1g14230 (locus name) [Chiu 2015]; At1g14240 (locus name) [Chiu 2015]; At1g14250 (locus name) [Chiu 2015]; At2g02970 (locus name) [Chiu 2015]; At3g04080 (locus name) [Chiu 2015]; At5g18280 (locus name) [Chiu 2015]; AtAPY1 [Chiu 2015, Veerappa 2019]; AtAPY2 [Chiu 2015, Veerappa 2019]; AtAPY3 [Chiu 2015]; AtAPY4 [Chiu 2015]; AtAPY5 [Chiu 2015]; AtAPY6 [Chiu 2015]; lumenal NDPase [Chiu 2015]; see also EC 3.6.1.6 [Chiu 2015]; APY2 [Yang 2015]; ecto-nucleoside triphosphate diphosphohydrolase 1 [Yang 2015]; ecto-nucleoside triphosphate diphosphohydrolase 2 [Yang 2015]

Protein in Mus musculus: Entpd3 (Q8BFW6) [Lavoie 2004, Syed 2013]; Entpd8 (Q8K0L2) [Bigonnesse 2004, Pelletier 2017]; studied in [Sevigny 2002, Hyman 2009]; Entpd7 (Q3TCT4) [Shi 2001]; Entpd1 (P55772) (Swiss strain, male) [Ricatti 2009]; genes Entpd1, 2, 3, 5, 6, and Entpd8 [Andrade 2010]; Entpd2 (O55026) [Vandenbeuch 2013]; Entpd1 (P55772) [Dias 2017]
Natural substrates and products in Mus musculus: enzyme abrogates platelet aggregation and recruitment in intact vessels [Sevigny 2002]; ATP + 2 H2O -> AMP + 2 phosphate (dissipation of ATP by CD39 reduces P2X7 receptor stimulation and thereby suppresses baseline leukocyte alphaMbeta2-integrin expression. As alphaMbeta2-integrin blockade reverses the postischemic, inflammatory phenotype of Cd39-/- mice. Phosphohydrolytic activity on the leukocyte surface suppresses cell-cell interactions that would otherwise promote thrombosis or inflammation) [Hyman 2009]; CD39 can regulate platelet activation from either the endothelial or leukocyte compartment. CD39 on monocytes and neutrophils regulates their own sequestration into ischemic cerebral tissue, by catabolizing nucleotides released by injured cells, thereby inhibiting their chemotaxis, adhesion, and transmigration. Leukocyte ectoapyrases modulate the ambient vascular nucleotide milieu. Dissipation of ATP by CD39 reduces P2X7 receptor stimulation and thereby suppresses baseline leukocyte alphaMbeta2-integrin expression. As alphaMbeta2-integrin blockade reverses the postischemic, inflammatory phenotype of Cd39-/- mice [Hyman 2009]; ATP + H2O -> ADP + phosphate [Ricatti 2009, Dias 2017]; ADP + H2O -> AMP + phosphate [Andrade 2010, Dias 2017]; ATP + 2 H2O -> AMP + 2 phosphate (best substrate in hepatic stellate cells) [Andrade 2010]; CDP + H2O -> CMP + phosphate [Andrade 2010]; CTP + 2 H2O -> CMP + 2 phosphate [Andrade 2010]; GTP + 2 H2O -> GMP + 2 phosphate [Andrade 2010]; substrate specificity in myofibroblasts and quiescent-like hepatic stellate cells, overview [Andrade 2010]; UDP + H2O -> UMP + phosphate (best substrate in myofibroblasts) [Andrade 2010]; UTP + 2 H2O -> UMP + 2 phosphate [Andrade 2010]; ATP + 2 H2O -> AMP + 2 phosphate [Syed 2013, Vandenbeuch 2013]; a ribonucleoside 5'-triphosphate + H2O -> a ribonucleoside 5'-phosphate + 2 phosphate + 2 H+ [Pelletier 2017]; GDP + H2O -> GMP + phosphate [Dias 2017]; GTP + H2O -> GDP + phosphate [Dias 2017]; UDP + H2O -> UMP + phosphate [Dias 2017]; UTP + H2O -> UDP + phosphate [Dias 2017]
Substrates and products in Mus musculus: ADP + H2O -> AMP + phosphate [Lavoie 2004, Bigonnesse 2004]; ATP + 2 H2O -> AMP + 2 phosphate [Lavoie 2004, Bigonnesse 2004, Shi 2001, Hyman 2009, Andrade 2010]; no substrate: AMP [Lavoie 2004]; UDP + H2O -> UMP + phosphate [Lavoie 2004, Bigonnesse 2004, Andrade 2010]; UTP + 2 H2O -> UMP + 2 phosphate [Lavoie 2004, Bigonnesse 2004]; adenine nucleotides are the best substrates. The other nucleotides (GTP, UTP, GDP, and UDP) are also hydrolyzed when added to the reaction instead of ATP or ADP, which demonstrates a broad substrate specificity for E-NTPDase expressed on the surface of peritoneal cavity cells [Dias 2017]
Metals and ions in Mus musculus: Ca2+ (or Mg2+, required, Ca2+ is preferred) [Lavoie 2004]; Mg2+ (or Ca2+, required, Ca2+ is preferred) [Lavoie 2004]; Ca2+ (absolute requirement for divalent cation, Ca2+ fulfilling requirement best) [Bigonnesse 2004]; Mg2+ (absolute requirement for divalent cation, Ca2+ fulfilling requirement best) [Bigonnesse 2004]; Ca2+ (absolute requirement) [Shi 2001]; Ca2+ (required) [Andrade 2010]; Ca2+ (required, activates at 1.5 mM) [Dias 2017]; Mg2+ (activates at 1.5 mM) [Dias 2017]; Ca2+-ATP and Ca2+-ADP hydrolysis are superior to hydrolysis with Mg2+-ATP and Mg2+-ADP as substrates [Dias 2017]
Inhibitors (-) in Mus musculus: EDTA (analyzed in presence and absence of, control reaction) [Ricatti 2009]; discrimination between total ATPase activity and ecto-ATPase activity by using vanadate, oligomycin and N-ethylmaleimide as inhibitors of ATPases of type P, F and V to focus on ecto-ATPase activity [Ricatti 2009]; ARL 67156 (selective inhibitor) [Syed 2013]; oligomycin (an inhibitor of mitochondrial ATPases), orthovanadate (an inhibitor of transport ATPases, acid phosphatases, and phosphotyrosine phosphatases), Ap5A (an inhibitor of adenylate kinase [AK]), ouabain (a classic inhibitor of Na+-ATPase and K+-ATPase), NEM (Ca2+-ATPases and Mg2+-ATPases, AK and sulfhydryl group modifier), levamisole (inhibitor of alkaline phosphatase), tetramisole (inhibitor of alkaline phosphatase), and sodium azide (inhibitor of mitochondrial ATPases) below 10 mM do not show an inhibitory effect on ATP and ADP hydrolysis by E-NTPDase [Dias 2017]; Sodium azide [Dias 2017]; Sodium fluoride [Dias 2017]; suramin [Dias 2017]
IC50 in Mus musculus: 0.033 mM for ARL 67156 (at pH 7.4 and 37°C) [Syed 2013]
KM in Mus musculus: 0.01 mM for UTP [Lavoie 2004]; 0.011 mM for ATP [Lavoie 2004]; 0.019 mM for ADP [Lavoie 2004]; 0.027 mM for UDP [Lavoie 2004]; 0.013 mM for ATP (pH 7.4, 37°C) [Bigonnesse 2004]; 0.041 mM for ADP (pH 7.4, 37°C) [Bigonnesse 2004]; 0.047 mM for UTP (pH 7.4, 37°C) [Bigonnesse 2004]; 0.171 mM for UDP (pH 7.4, 37°C) [Bigonnesse 2004]; 0.51 mM for ATP (pH 8.5, 37°C) [Dias 2017]; 0.66 mM for ADP (pH 8.5, 37°C) [Dias 2017]
Specific activity in Mus musculus: immunocytochemical localization in retinal layers, compartmentalized regulation of extracellular nucleotide/nucleoside concentration in the retinal layers, potential role for extracellular nucleotide mediated-signaling in the retina of vertebrates [Ricatti 2009]; 0.1208 µmol/min/mg (substrate ADP, pH 8.5, 37°C) [Dias 2017]; 0.1364 µmol/min/mg (substrate ATP, pH 8.5, 37°C) [Dias 2017]
Function in Mus musculus: evolution (the enzyme is a member of the E-NTPDase family) [Andrade 2010]; physiological function (ecto-nucleoside triphosphate diphosphohydrolases, E-NTPDases, regulate the concentration of extracellular nucleotides, signaling molecules that play a role in the pathogenesis of hepatic fibrosis. Up-regulation of Entpd3 mRNA expression modulates the extracellular concentration of nucleotides/nucleosides and affect P2-receptor signaling differently in quiescent-like cells and may play a role in the regulation of hepatic stellate cell functions) [Andrade 2010]; malfunction (downregulation of NTPDase3 expression in MIN-6 cells inhibits extracellular ATP hydrolysis and insulin secretion) [Syed 2013]; physiological function (the enzyme modulates insulin secretion by controlling activation of purinergic receptors) [Syed 2013]; malfunction (the excessive levels of extracellular ATP in the enzyme knockout animals desensitize the P2X receptors associated with nerve fibers, thereby depressing taste responses) [Vandenbeuch 2013]
Localisation in Mus musculus: plasma membrane [Bigonnesse 2004, Vandenbeuch 2013, Pelletier 2017]; intracellular (associated with membrane) [Shi 2001]; cell surface [Hyman 2009]; extracellular [Andrade 2010]; membrane [Andrade 2010]
Source tissue in Mus musculus: spleen [Lavoie 2004]; jejunum [Bigonnesse 2004]; kidney [Bigonnesse 2004, Shi 2001]; liver [Bigonnesse 2004, Shi 2001, Andrade 2010, Pelletier 2017]; heart (cardiac vasulature, endothelium, endocardium and to a lesser extent in vascular smooth muscle) [Sevigny 2002]; brain [Shi 2001]; testis [Shi 2001]; bone marrow [Hyman 2009]; endothelium [Hyman 2009]; leukocyte [Hyman 2009]; monocyte [Hyman 2009]; neutrophil [Hyman 2009]; RAW-264.7 cell [Hyman 2009]; inner plexiform layer (diffuse labelling of) [Ricatti 2009]; neuron (activity on surface of) [Ricatti 2009]; outer plexiform layer (sharp thin band in, mainly restricted to horizontal cell processes in) [Ricatti 2009]; retina (expression in, also in intraretinal blood vessels of, no expression in Müller glia, highly in optic fiber bundles) [Ricatti 2009]; retinal ganglion cell (expression in) [Ricatti 2009]; GRX cell (hepatic stellate cell line. Both phenotypes of GRX cell line express NTPDase 3 and 5, but only activated cells express NTPDase 6, quantitative real-time PCR expression analysis of Entpd genes, overview) [Andrade 2010]; hepatic stellate cell [Andrade 2010]; NTPs may be hydrolyzed mainly by NTPDase 3 in GRX cells and the increase in the NTPs hydrolysis observed in lipocytes is probably related to the up-regulation of Entpd3 mRNA expression [Andrade 2010]; myofibroblast [Andrade 2010]; MIN-6 cell [Syed 2013]; pancreatic islet (highest expression) [Syed 2013]; taste bud (isoform NTPDase2 is the dominant form in taste buds) [Vandenbeuch 2013]; B-lymphocyte [Dias 2017]; macrophage [Dias 2017]; peritoneal cavity [Dias 2017]; T-lymphocyte [Dias 2017]
Post-translational modification in Mus musculus: glycoprotein (amino acid sequence shows eight putative N-glycosilation sites) [Bigonnesse 2004]
Variants in Mus musculus: Cd39-/- mice phenotype with increased levels of macrophages and neutrophils, cerebral ischemia effects, overview. 50% increase in the number of alphaMbeta2-integrin high-expressing monocytes in Cd39-/- mice compared with wild-type controls. Although an acute rescue from CD39 deficiency can be obtained through administration of an apyrase or solCD39 analog, a permanent rescue can be obtained via bone marrow reconstitution with CD39-bearing cells [Hyman 2009]
Subunits in Mus musculus: x * 58950, deduced from gene sequence [Lavoie 2004]; x * 54650, deduced from gene sequence [Bigonnesse 2004]; x * 78000, SDS-PAGE [Sevigny 2002]; x * 70000, deduced from gene sequence [Shi 2001]; x * 54650, calculated from amino acid sequence [Pelletier 2017]
Molecular weight in Mus musculus: 58950 Da (x * 58950, deduced from gene sequence) [Lavoie 2004]; 54650 Da (x * 54650, deduced from gene sequence) [Bigonnesse 2004]; 78000 Da (x * 78000, SDS-PAGE) [Sevigny 2002]; 70000 Da (x * 70000, deduced from gene sequence) [Shi 2001]
pH optimum in Mus musculus: 5 (and 7.4, ATPase activity) [Lavoie 2004]; 7.4 (and 5.0, ATPase activity) [Lavoie 2004]; 8 (ADPase activity) [Lavoie 2004]; 6.4 (hydrolysis of ADP) [Bigonnesse 2004]; 7.4 (assay at) [Andrade 2010]; 8.5 [Dias 2017]
pH range in Mus musculus: 5.5-8 (hydrolysis of ATP) [Bigonnesse 2004]
Temperature optimum in Mus musculus: 37 °C (assay at) [Andrade 2010]; 37 °C [Dias 2017]
pI in Mus musculus: 6 (calculated from amino acid sequence) [Lavoie 2004, Bigonnesse 2004]
Cloning in Mus musculus: genes Entpd1, 2, 3, 5, 6, and Entpd8 [Andrade 2010]; expressed in HEK-293T cells and COS-7 cells [Pelletier 2017]
Names used in Mus musculus: nucleoside triphosphate diphosphohydrolase-3 [Lavoie 2004]; LALP1 [Shi 2001]; CD39 [Hyman 2009]; ectoapyrase [Hyman 2009]; E-NTPDase [Ricatti 2009, Dias 2017]; ectonucleoside triphosphate diphosphohydrolase [Ricatti 2009, Dias 2017]; NTPDase1 [Ricatti 2009]; E-NTPDase 3 [Andrade 2010]; ecto-nucleoside triphosphate diphosphohydrolase [Andrade 2010]; NTPDase 3 [Andrade 2010]; NTPDase 5 [Andrade 2010]; NTPDase 6 [Andrade 2010]; ENTPD3 [Syed 2013]; NTPDase3 [Syed 2013]; NTPDase2 [Vandenbeuch 2013]; nucleoside triphosphate diphosphohydrolase-2 [Vandenbeuch 2013]; ecto-NTPDase [Pelletier 2017]; ectonucleotidase [Pelletier 2017]; NTPDase8 [Pelletier 2017]; nucleoside triphosphate diphosphohydrolase-8 [Pelletier 2017]

Protein in Sus scrofa: pig [Laliberte 1983, Laliberte 1982, LeBel 1980, Lemmens 2000a, Kaczmarek 1996]; pig; enzyme belongs to E-type ATPase/NTPDase family [Sevigny 2000]; ENTPD1 (Q9MYU4) (ENTPD1 (Q9MYU4): pig; ENTPD1 (Q9MYU4): enzyme called NTPDase1; ENTPD1 (Q9MYU4): enzyme belongs to E-type ATPase/NTPDase family) [Lemmens 2000b]; studied in [Kukulski 2003]
Natural substrates and products in Sus scrofa: ATP + 2 H2O -> AMP + 2 phosphate [Laliberte 1983, LeBel 1980, Lemmens 2000a, Sevigny 2000, Kaczmarek 1996]; ADP + H2O -> AMP + phosphate [Laliberte 1982, LeBel 1980, Lemmens 2000a, Sevigny 2000, Kaczmarek 1996]; ATP + 2 H2O => AMP + 2 phosphate [Laliberte 1982]; enzyme terminates P2 receptor-mediated signal transmission [Kukulski 2003]
Substrates and products in Sus scrofa: ADP + H2O -> AMP + phosphate [Laliberte 1983]; neglible hydrolysis of AMP [Laliberte 1983, Laliberte 1982, LeBel 1980, Lemmens 2000a, Sevigny 2000, Lemmens 2000b]; CDP + H2O -> CMP + phosphate [LeBel 1980, Lemmens 2000a, Sevigny 2000]; CTP + 2 H2O -> CMP + 2 phosphate [LeBel 1980, Lemmens 2000a, Sevigny 2000]; GDP + H2O -> GMP + phosphate [LeBel 1980, Lemmens 2000a, Sevigny 2000]; GTP + 2 H2O -> GMP + 2 phosphate [LeBel 1980, Lemmens 2000a, Sevigny 2000]; IDP + H2O -> IMP + phosphate [LeBel 1980, Lemmens 2000a, Sevigny 2000]; ITP + 2 H2O -> IMP + 2 phosphate [LeBel 1980, Lemmens 2000a, Sevigny 2000]; UDP + H2O -> UMP + phosphate [LeBel 1980, Lemmens 2000a, Sevigny 2000]; UTP + 2 H2O -> UMP + 2 phosphate [LeBel 1980, Lemmens 2000a, Sevigny 2000]; TTP + 2 H2O -> TMP + 2 phosphate [Lemmens 2000a, Sevigny 2000]; TDP + H2O -> TMP + phosphate [Sevigny 2000]; ADP + H2O -> AMP + phosphate (71% of activity compared to ATP) [Kukulski 2003]; ATP + 2 H2O -> AMP + 2 phosphate [Kukulski 2003]; CDP + H2O -> CMP + phosphate (42% of activity compared to ATP) [Kukulski 2003]; CTP + 2 H2O -> CMP + 2 phosphate (87% of activity compared to ATP) [Kukulski 2003]; GDP + H2O -> GMP + phosphate (61% of activity compared to ATP) [Kukulski 2003]; GTP + 2 H2O -> GMP + 2 phosphate (91% of activity compared to ATP) [Kukulski 2003]; ITP + 2 H2O -> IMP + 2 phosphate (78% of activity compared to ATP) [Kukulski 2003]; TDP + H2O -> TMP + phosphate (44% of activity compared to ATP) [Kukulski 2003]; TTP + 2 H2O -> TMP + 2 phosphate (82% of activity compared to ATP) [Kukulski 2003]; UDP + H2O -> UMP + phosphate (56% of activity compared to ATP) [Kukulski 2003]; UTP + 2 H2O -> UMP + 2 phosphate (94% of activity compared to ATP) [Kukulski 2003]
Metals and ions in Sus scrofa: Ca2+ [Laliberte 1982, Kukulski 2003]; Ca2+ (either Mg2+ or Ca2+ required for activity) [LeBel 1980, Lemmens 2000a]; Mg2+ (either Mg2+ or Ca2+ required for activity) [LeBel 1980, Lemmens 2000a, Sevigny 2000]; Ca2+ (Ca2+ preferred to Mg2+) [Lemmens 2000a, Sevigny 2000]; Mg2+ (most effective as activating cation, but not absolutely required) [Kukulski 2003]; Mn2+ (activation) [Kukulski 2003]; no effect: Na+ at 100 mM or K+ at 4 mM [Kukulski 2003]; Zn2+ [Kukulski 2003]
Inhibitors (-) in Sus scrofa: Mg2+ [Laliberte 1982]; AMP [LeBel 1980]; Cibacron blue [LeBel 1980]; Ethacrynic acid [LeBel 1980]; N3- [LeBel 1980]; EGTA [Lemmens 2000a, Sevigny 2000]; NaN3 [Lemmens 2000a, Kaczmarek 1996]; 5'-p-fluorosulfonylbenzoyladenosine (50% inhibition at 2 mM) [Sevigny 2000]; no inhibition by NaN3 [Sevigny 2000]; NaN3 (inhibition from 30-70% depending on tissue, inhibition of ADP hydrolysis slightly more pronounced) [Lemmens 2000b]; EDTA [Kaczmarek 1996]; 1-hydroxy-naphthalene-3,6-disulfonic acid [Kukulski 2003]; Ba2+ [Kukulski 2003]; Cu2+ [Kukulski 2003]; EDTA (about 40% inhibition at 5 mM) [Kukulski 2003]; Sodium azide [Kukulski 2003]; suramin [Kukulski 2003]
Ki in Sus scrofa: 2 mM for 5'-p-fluorosulfonylbenzoyladenosine [Sevigny 2000]; 0.07 mM for 1-hydroxy-naphthalene-3,6-disulfonic acid (pH 7.6, 37°C, substrate ADP) [Kukulski 2003]; 0.103 mM for 1-hydroxy-naphthalene-3,6-disulfonic acid (pH 7.6, 37°C, substrate ATP) [Kukulski 2003]; 1.7 mM for suramin (pH 7.6, 37°C, substrate ADP) [Kukulski 2003]; 1.8 mM for suramin (pH 7.6, 37°C, substrate ATP) [Kukulski 2003]; 5 mM for Sodium azide (pH 7.6, 37°C, substrate ADP) [Kukulski 2003]; 12 mM for Sodium azide (pH 7.6, 37°C, substrate ATP) [Kukulski 2003]
KM in Sus scrofa: 0.0031 mM for ATP [Laliberte 1983]; 0.0056 mM for ADP [Laliberte 1983]; 0.0073 mM for ATP [LeBel 1980]; 0.0074 mM for ADP [LeBel 1980]; 0.1 mM for ATP [Sevigny 2000]; 0.1 mM for ADP [Sevigny 2000]; 0.095 mM for ADP (pH 7.6, 37°C) [Kukulski 2003]; 0.097 mM for ATP (pH 7.6, 37°C) [Kukulski 2003]
kcat in Sus scrofa: 860 s-1 for ATP (pH 7.6, 37°C) [Kukulski 2003]
Specific activity in Sus scrofa: 69.2 µmol/min/mg (ADP) [Laliberte 1982]; 13 µmol/min/mg (ADP) [LeBel 1980]; 15.2 µmol/min/mg (ATP) [LeBel 1980]; 2.4 µmol/min/mg (ATP) [Lemmens 2000a]; 8.4 µmol/min/mg [Sevigny 2000]; 1.3 µmol/min/mg (pH 7.6, 37°C, presence of 1.5 mM Cu2+) [Kukulski 2003]; 4.1 µmol/min/mg (pH 7.6, 37°C, presence of 1.5 mM Ba2+) [Kukulski 2003]; 10.8 µmol/min/mg (pH 7.6, 37°C, presence of 5 mM EDTA) [Kukulski 2003]; 19.4 µmol/min/mg (pH 7.6, 37°C, presence of 1.5 mM Zn2+) [Kukulski 2003]; 25.6 µmol/min/mg (pH 7.6, 37°C) [Kukulski 2003]; 69.4 µmol/min/mg (pH 7.6, 37°C, presence of 1.5 mM Ca2+) [Kukulski 2003]; 84.2 µmol/min/mg (pH 7.6, 37°C, presence of 1.5 mM Mn2+) [Kukulski 2003]; 94.7 µmol/min/mg (pH 7.6, 37°C, presence of 1.5 mM Mg2+) [Kukulski 2003]
Localisation in Sus scrofa: apical plasma membrane [Laliberte 1983]; membrane [Laliberte 1983]; zymogen granule membrane [Laliberte 1983, Laliberte 1982]; membrane (ectonucleotidase/ectoenzyme) [Lemmens 2000a, Sevigny 2000, Lemmens 2000b, Kaczmarek 1996]
Source tissue in Sus scrofa: pancreas [Laliberte 1983, Laliberte 1982, LeBel 1980, Lemmens 2000b]; kidney (cortex, detected by immunoblotting in blood vessel walls of glomerular and peritubular capillaries) [Lemmens 2000a]; duodenum [Sevigny 2000, Lemmens 2000b]; kidney (ATPDase/cd39 detected by immunoblotting in vascular endothelium and smooth muscles (blood vessel walls)) [Sevigny 2000]; kidney (ATPDase detected by immunoblotting in luminal side of the ductular epithelium) [Sevigny 2000]; liver (ATPDase/cd39 detected by immunoblotting in vascular endothelium and smooth muscles (blood vessel walls)) [Sevigny 2000]; liver (ATPDase detected by immunoblotting in bile canaliculi of hepatocytes) [Sevigny 2000]; aorta (aortic endothelial cells) [Lemmens 2000b]; brain [Lemmens 2000b]; heart [Lemmens 2000b]; kidney [Lemmens 2000b, Kaczmarek 1996]; liver [Lemmens 2000b]; lung [Lemmens 2000b, Kaczmarek 1996]; lymph node [Lemmens 2000b]; parotid gland [Lemmens 2000b]; skeletal muscle [Lemmens 2000b, Kaczmarek 1996]; spleen [Lemmens 2000b]; stomach [Lemmens 2000b]; thymus [Lemmens 2000b]; tracheal smooth muscle [Lemmens 2000b]; vena cava [Lemmens 2000b]; neuronal cell (synaptosome from brain cortex) [Kukulski 2003]
Post-translational modification in Sus scrofa: glycoprotein (highly glycosylated, nominal weight of 57 kDa) [Lemmens 2000a]; glycoprotein (N-linked oligosaccarides) [Lemmens 2000a, Sevigny 2000, Kaczmarek 1996]
Subunits in Sus scrofa: x * 72000, SDS-PAGE [Kukulski 2003]
Molecular weight in Sus scrofa: 65000 Da (SDS-PAGE) [LeBel 1980]; 78000 Da (highly glycosylated, nominal weight of 57 kDa) [Lemmens 2000a]; 75000 Da (highly glycosylated protein, N-linked oligosaccarides, immunoaffinity techniques, SDS-PAGE) [Sevigny 2000]; 78000 Da (immunoaffinity techniques, SDS-PAGE, ATPDase/cd39) [Sevigny 2000]; 57760 Da (calculated from amino-acid composition) [Lemmens 2000b]; 78000 Da [Kaczmarek 1996]; 72000 Da (x * 72000, SDS-PAGE) [Kukulski 2003]
pH optimum in Sus scrofa: 8-9 [LeBel 1980]; 6.8-8 [Sevigny 2000]; 7.6 [Kukulski 2003]
pH range in Sus scrofa: 6-9.5 (50% activity at pH 6, no activity at pH 9.5) [Sevigny 2000]
Temperature optimum in Sus scrofa: 37 °C (assay at) [LeBel 1980, Lemmens 2000b]
Temperature range in Sus scrofa: 37-75 °C (37-45°C optimum, 75°C no activity) [LeBel 1980]
pI in Sus scrofa: 4.9 (isoelectric focusing) [Kukulski 2003]
Cloning in Sus scrofa: expression in COS-7 cells [Lemmens 2000b]
Purification in Sus scrofa: purified from liver [Sevigny 2000]
Names used in Sus scrofa: nucleoside triphosphate diphosphohydrolase-1, NDPDase 1 [Sevigny 2000]

References:
[Laliberte 1983] Laliberte, J.F.; Beaudoin, A.R. Sequential hydrolysis of the gamma- and beta-phosphate groups of ATP by the ATP diphosphohydrolase from pig pancreas (1983), Biochim. Biophys. Acta, 742, 9-15.
[Laliberte 1982] Laliberte, J.F.; St.Jean, P.; Beaudoin, A.R. Kinetic effects of Ca2+ and Mg2+ on ATP hydrolysis by the purified ATP diphosphohydrolase (1982), J. Biol. Chem., 257, 3869-3874.
[LeBel 1980] LeBel, D.; Poirier, G.G.; Phaneuf, S.; St-Jean, P.; Laliberte, J.F.; Beaudoin, A.R. Characterization and purification of a calcium-sensitive ATP diphosphohydrolase from pig pancreas (1980), J. Biol. Chem., 255, 1227-1233.
[Lemmens 2000a] Lemmens, R.; Kupers, L.; Sevigny, J.; Beaudoin, A.R.; Grondin, G.; Kittel, A.; Waelkens, E.; Vanduffel, L. Purification, characterization, and localisation of an ATP diphosphohydrolase in porcine kidney (2000), Am. J. Physiol., 278, 978-988.
[Sevigny 2000] Sevigny, J.; Robson, S.C.; Waelkens, E.; Csizmadia, E.; Smith, R.N.; Lemmens, R. Identification and characterization of a novel hepatic canalicular ATP diphosphohydrolase (2000), J. Biol. Chem., 275, 5640-5647.
[Lemmens 2000b] Lemmens, R.; Vanduffel, L.; Kittel, A.; Beaudoin, A.R.; Benrezzak, O.; Sevigny, J. Distribution, cloning, and characterisation of porcine nucleoside triphosphate disphosphohydrolase-1 (2000), Eur. J. Biochem., 267, 4106-4114.
[Kaczmarek 1996] Kaczmarek, E.; Koziak, K.; Sevigny, J.; Siegel, J.B.; Anrather, J.; Beaudoin, A.R.; Bach, F.H.; Robson, S.C. Identification and characterization of CD39/vascular ATP diphosphohydrolase (1996), J. Biol. Chem., 271, 33116-33122.
[Lavoie 2004] Lavoie, E.G.; Kukulski, F.; Levesque, S.A.; Lecka, J.; Sevigny, J. Cloning and characterization of mouse nucleoside triphosphate diphosphohydrolase-3 (2004), Biochem. Pharmacol., 67, 1917-1926.
[Bigonnesse 2004] Bigonnesse, F.; Levesque, S.A.; Kukulski, F.; Lecka, J.; Robson, S.C.; Fernandes, M.J.G.; Sevigny, J. Cloning and characterization of mouse nucleoside triphosphate diphosphohydrolase-8 (2004), Biochemistry, 43, 5511-5519.
[Sevigny 2002] Sevigny, J.; Sundberg, C.; Braun, N.; Guckelberger, O.; Csizmadia, E.; Qawi, I.; Imai, M.; Zimmermann, H.; Robson, S.C. Differential catalytic properties and vascular topography of murine nucleoside triphosphate diphosphohydrolase 1 (NTPDase1) and NTPDase2 have implications for thromboregulation (2002), Blood, 99, 2801-2809.
[Kukulski 2003] Kukulski, F.; Komoszynski, M. Purification and characterization of NTPDase1 (ecto-apyrase) and NTPDase2 (ecto-ATPase) from porcine brain cortex synaptosomes (2003), Eur. J. Biochem., 270, 3447-3454.
[Shi 2001] Shi, J.D.; Kukar, T.; Wang, C.Y.; Li, Q.Z.; Cruz, P.E.; Davoodi-Semiromi, A.; Yang, P.; Gu, Y.; Lian, W.; Wu, D.H.; She, J.X. Molecular cloning and characterization of a novel mammalian endo-apyrase (LALP1) (2001), J. Biol. Chem., 276, 17474-17478.
[Hyman 2009] Hyman, M.C.; Petrovic-Djergovic, D.; Visovatti, S.H.; Liao, H.; Yanamadala, S.; Bouis, D.; Su, E.J.; Lawrence, D.A.; Broekman, M.J.; Marcus, A.J.; Pinsky, D.J. Self-regulation of inflammatory cell trafficking in mice by the leukocyte surface apyrase CD39 (2009), J. Clin. Invest., 119, 1136-1149.
[Ricatti 2009] Ricatti, M.J.; Alfie, L.D.; Lavoie, E.G.; Sevigny, J.; Schwarzbaum, P.J.; Faillace, M.P. Immunocytochemical localization of NTPDases1 and 2 in the neural retina of mouse and zebrafish (2009), Synapse, 63, 291-307.
[Andrade 2010] Andrade, C.; Wink, M.; Margis, R.; Borojevic, R.; Battastini, A.; Guma, F. Changes in E-NTPDase 3 expression and extracellular nucleotide hydrolysis during the myofibroblast/lipocyte differentiation (2010), Mol. Cell. Biochem., 339, 79-87.
[Clark 2011] Clark, G.; Fraley, D.; Steinebrunner, I.; Cervantes, A.; Onyirimba, J.; Liu, A.; Torres, J.; Tang, W.; Kim, J.; Roux, S.J. Extracellular nucleotides and apyrases regulate stomatal aperture in Arabidopsis (2011), Plant Physiol., 156, 1740-1753.
[Syed 2013] Syed, S.K.; Kauffman, A.L.; Beavers, L.S.; Alston, J.T.; Farb, T.B.; Ficorilli, J.; Marcelo, M.C.; Brenner, M.B.; Bokvist, K.; Barrett, D.G.; Efanov, A.M. Ectonucleotidase NTPDase3 is abundant in pancreatic beta-cells and regulates glucose-induced insulin secretion (2013), Am. J. Physiol. Endocrinol. Metab., 305, E1319-E1326.
[Schiller 2012] Schiller, M.; Massalski, C.; Kurth, T.; Steinebrunner, I. The Arabidopsis apyrase AtAPY1 is localized in the Golgi instead of the extracellular space (2012), BMC Plant Biol., 12, 123.
[Yang 2013] Yang, J.; Wu, J.; Romanovicz, D.; Clark, G.; Roux, S.J. Co-regulation of exine wall patterning, pollen fertility and anther dehiscence by Arabidopsis apyrases 6 and 7 (2013), Plant Physiol. Biochem., 69, 62-73.
[Liu 2012] Liu, X.; Wu, J.; Clark, G.; Lundy, S.; Lim, M.; Arnold, D.; Chan, J.; Tang, W.; Muday, G.K.; Gardner, G.; Roux, S.J. Role for apyrases in polar auxin transport in Arabidopsis (2012), Plant Physiol., 160, 1985-1995.
[Clark 2013] Clark, G.; Darwin, C.; Mehta, V.; Jackobs, F.; Perry, T.; Hougaard, K.; Roux, S. Effects of chemical inhibitors and apyrase enzyme further document a role for apyrases and extracellular ATP in the opening and closing of stomates in Arabidopsis (2013), Plant Signal. Behav., 8, e26093.
[Massalski 2015] Massalski, C.; Bloch, J.; Zebisch, M.; Steinebrunner, I. The biochemical properties of the Arabidopsis ecto-nucleoside triphosphate diphosphohydrolase AtAPY1 contradict a direct role in purinergic signaling (2015), PLoS ONE, 10, e0115832.
[Vandenbeuch 2013] Vandenbeuch, A.; Anderson, C.B.; Parnes, J.; Enjyoji, K.; Robson, S.C.; Finger, T.E.; Kinnamon, S.C. Role of the ectonucleotidase NTPDase2 in taste bud function (2013), Proc. Natl. Acad. Sci. USA, 110, 14789-14794.
[Pelletier 2017] Pelletier, J.; Salem, M.; Lecka, J.; Fausther, M.; Bigonnesse, F.; Sevigny, J. Generation and characterization of specific antibodies to the murine and human ectonucleotidase NTPDase8 (2017), Front. Pharmacol., 8, 115 .
[Chiu 2015] Chiu, T.Y.; Lao, J.; Manalansan, B.; Loque, D.; Roux, S.J.; Heazlewood, J.L. Biochemical characterization of Arabidopsis APYRASE family reveals their roles in regulating endomembrane NDP/NMP homoeostasis (2015), Biochem. J., 472, 43-54 .
[Dias 2017] Dias, D.A.; de Barros Penteado, B.; Dos Santos, L.D.; Dos Santos, P.M.; Arruda, C.C.P.; Schetinger, M.R.C.; Leal, D.B.R.; Dos Santos Jaques, J.A. Characterization of ectonucleoside triphosphate diphosphohydrolase (E-NTPDase; EC 3.6.1.5) activity in mouse peritoneal cavity cells (2017), Cell Biochem. Funct., 35, 358-363 .
[Veerappa 2019] Veerappa, R.; Slocum, R.D.; Siegenthaler, A.; Wang, J.; Clark, G.; Roux, S.J. Ectopic expression of a pea apyrase enhances root system architecture and drought survival in Arabidopsis and soybean (2019), Plant Cell Environ., 42, 337-353 .
[Yang 2015] Yang, X.; Wang, B.; Farris, B.; Clark, G.; Roux, S.J. Modulation of root skewing in Arabidopsis by apyrases and extracellular ATP (2015), Plant Cell Physiol., 56, 2197-2206 .